ModelSEED model template for archaea, version 6. Each reaction is followed by the functional roles that bring it into a model.

H2O + Phosphoenolpyruvate + D-Arabinose5-phosphate => Phosphate + 3-Deoxy-D-manno-octulosonate8-phosphate (rxn02331; conditional)
  requires: 2-Keto-3-deoxy-D-manno-octulosonate-8-phosphate synthase (EC 2.5.1.55)
H2O + 3-Deoxy-D-manno-octulosonate8-phosphate => Phosphate + KDO (rxn02404; conditional)
  requires: 3-deoxy-D-manno-octulosonate 8-phosphate phosphatase (EC 3.1.3.45)
CTP + KDO => PPi + H+ + CMP-KDO (rxn02405; conditional)
  requires: 3-deoxy-manno-octulosonate cytidylyltransferase (EC 2.7.7.38)
CMP-KDO + Lipid IV(A) <=> CMP + H+ + KDO-lipid IV(A) (rxn03182; conditional)
  requires: Lipid IVA 3-deoxy-D-manno-octulosonic acid transferase (EC 2.4.99.12) [often with (EC 2.4.99.13) also] OR 3-deoxy-D-manno-octulosonic acid transferase (EC 2.4.99.12)(EC 2.4.99.13) OR 3-deoxy-D-manno-octulosonic acid transferase (EC 2.4.99.12)
CMP-KDO + KDO-lipid IV(A) <=> CMP + H+ + kdo2-lipid iva (rxn03439; conditional)
  requires: Lipid IVA 3-deoxy-D-manno-octulosonic acid transferase (EC 2.4.99.12) [often with (EC 2.4.99.13) also] OR 3-deoxy-D-manno-octulosonic acid transferase (EC 2.4.99.12)(EC 2.4.99.13) OR 3-deoxy-D-manno-octulosonic acid transferase (EC 2.4.99.12)
H2O + UDP-2,3-bis(3-hydroxytetradecanoyl)glucosamine => 2 H+ + UMP + Lipid X (rxn03130; conditional)
  requires: UDP-2,3-diacylglucosamine diphosphatase (EC 3.6.1.54) OR UDP-2,3-diacylglucosamine pyrophosphatase
UDP-2,3-bis(3-hydroxytetradecanoyl)glucosamine + Lipid X <=> UDP + Lipid A disaccharide (rxn03159; conditional)
  requires: Lipid-A-disaccharide synthase (EC 2.4.1.182)
ATP + Lipid A disaccharide => ADP + H+ + Lipid IV(A) (rxn03181; conditional)
  requires: Tetraacyldisaccharide 4'-kinase (EC 2.7.1.130)
Sedoheptulose7-phosphate <=> D-Glycero-D-manno-heptose7-phosphate (rxn03917; conditional)
  requires: D-sedoheptulose 7-phosphate isomerase (EC 5.3.1.28)
ATP + D-Glycero-D-manno-heptose7-phosphate => ADP + H+ + D-Glycero-D-manno-heptose1-7-bisphosphate (rxn03918; conditional)
  requires: D-glycero-beta-D-manno-heptose 7-phosphate kinase OR D-glycero-beta-D-manno-heptose 1-phosphate adenylyltransferase (EC 2.7.7.70) / D-glycero-beta-D-manno-heptose-7-phosphate kinase (EC 2.7.1.167) OR D-glycero-beta-D-manno-heptose 1-phosphate adenylyltransferase (EC 2.7.7.70) OR D-glycero-beta-D-manno-heptose-7-phosphate kinase (EC 2.7.1.167)
H2O + D-Glycero-D-manno-heptose1-7-bisphosphate => Phosphate + D-Glycero-D-manno-heptose1-phosphate (rxn03919; conditional)
  requires: D-glycero-D-manno-heptose 1,7-bisphosphate phosphatase (EC 3.1.1.-) OR D-glycero-beta-D-manno-heptose 1,7-bisphosphate 7-phosphatase (EC 3.1.3.82) OR D-glycero-alpha-D-manno-heptose 1,7-bisphosphate 7-phosphatase (EC 3.1.3.83)
ATP + D-Glycero-D-manno-heptose1-phosphate => PPi + ADP-D-glycero-D-manno-heptose (rxn03916; conditional)
  requires: D-glycero-beta-D-manno-heptose 7-phosphate kinase OR D-glycero-beta-D-manno-heptose 1-phosphate adenylyltransferase (EC 2.7.7.70) / D-glycero-beta-D-manno-heptose-7-phosphate kinase (EC 2.7.1.167) OR D-glycero-beta-D-manno-heptose 1-phosphate adenylyltransferase (EC 2.7.7.70) OR D-glycero-beta-D-manno-heptose-7-phosphate kinase (EC 2.7.1.167)
ADP-D-glycero-D-manno-heptose <=> ADP-L-glycero-D-manno-heptose (rxn03511; conditional)
  requires: ADP-L-glycero-D-manno-heptose-6-epimerase (EC 5.1.3.20)
UDP-3-O-(beta-hydroxymyristoyl)-D-glucosamine + HMA => UDP-2,3-bis(3-hydroxytetradecanoyl)glucosamine + ACP (rxn06723; conditional)
  requires: UDP-3-O-[3-hydroxymyristoyl] glucosamine N-acyltransferase (EC 2.3.1.191)
UDP-N-acetylglucosamine + H+ + HMA => UDP-3-O-(beta-hydroxymyristoyl)-N-acetylglucosamine + ACP (rxn06729; conditional)
  requires: Acyl carrier protein AND Acyl-[acyl-carrier-protein]--UDP-N-acetylglucosamine O-acyltransferase (EC 2.3.1.129)
H2O + UDP-3-O-(beta-hydroxymyristoyl)-N-acetylglucosamine <=> Acetate + UDP-3-O-(beta-hydroxymyristoyl)-D-glucosamine (rxn03146; conditional)
  requires: UDP-3-O-[3-hydroxymyristoyl] N-acetylglucosamine deacetylase (EC 3.5.1.108)
Lauroyl-KDO2-lipid IV(A) + Myristoyl-ACP => kdo2-lipid a + ACP (rxn06848; conditional)
  requires: Lipid A biosynthesis myristoyltransferase (EC 2.3.1.243)
kdo2-lipid iva + Dodecanoyl-ACP => Lauroyl-KDO2-lipid IV(A) + ACP (rxn06865; conditional)
  requires: Lipid A biosynthesis lauroyl acyltransferase (EC 2.3.1.-) OR Lipid A biosynthesis lauroyl acyltransferase (EC 2.3.1.241)
Sedoheptulose7-phosphate <=> D-glycero-alpha-D-manno-Heptose 7-phosphate (rxn16611; conditional)
  requires: D-sedoheptulose 7-phosphate isomerase (EC 5.3.1.28)
ATP + D-glycero-alpha-D-manno-Heptose 7-phosphate <=> ADP + H+ + D-glycero-alpha-D-manno-Heptose 1,7-bisphosphate (rxn16612; conditional)
  requires: D-glycero-alpha-D-manno-heptose-7-phosphate kinase (EC 2.7.1.168)
GTP + D-glycero-alpha-D-manno-Heptose 1-phosphate <=> PPi + GDP-D-glycero-alpha-D-manno-heptose (rxn16614; conditional)
  requires: D-glycero-alpha-D-manno-heptose 1-phosphate guanylyltransferase (EC 2.7.7.71)
ATP + KDO-lipid IV(A) <=> ADP + H+ + 4-O-Phospho-alpha-Kdo-(2->6)-lipid IVA (rxn16609; conditional)
  requires: 3-deoxy-D-manno-octulosonic acid kinase (EC 2.7.1.166)

Name of this pathway: Lipopolysaccharide biosynthesis